Cardiac sarcoidosis
Cardiac sarcoidosis. Abdul R Doughan, et al. Heart. 2006 Feb;92(2):282-288. PMC1860791, F1

Pathogenesis of sarcoidosis. When the antigen receptor of the T cell is ligated by antigen, two stereotypical responses can be elicited. Early in the disease course, activated T cells differentiate into the type 1 helper T (Th1) effectors cells and begin producing the macrophage activating cytokine interferon‐γ (Inf‐γ), leading to inflammation. Regulatory cytokines of the type 2 helper (Th2) pathway modulate the process by secreting anti‐inflammatory cytokines (such as interleukin‐10 and transforming growth factor β), contributing to the formation of tissue scarring.

Text mining of the figure suggests these Homo sapiens genes: NELFCD, IL10, TGFB2, TGFB3, TGFB1, CD4
